A glycan

Properties
* Mass: 1114
* Composition: (Gal)3 (GalNAc)1 (GlcNAc)2

Name of this glycan: (Gal)3 (GalNAc)1 (GlcNAc)2
KEGG glycan G06093
